A drug group

[Class]
Antidiabetic agent
DG01685  Insulin sensitizer
DG01795  PPAR gamma agonist
DG01683  Thiazolidinedione type PPAR agonist
DG02044  Hypoglycemic agent
DG01683  Thiazolidinedione type PPAR agonist

This drug group is Leriglitazone.
KEGG drug group DG03060

[Members]
D11603  Leriglitazone (USAN/INN)
D11604  Leriglitazone hydrochloride (USAN)

[Comment]
ATC code: A16AX23
